One subsystem of iSB619, a genome-scale metabolic model of Staphylococcus aureus subsp. aureus N315: 1 reaction and 1 gene.

1. NAPRTase (rev), EC 2.4.2.11
   H+ + Nicotinate + 5-Phospho-alpha-D-ribose 1-diphosphate <=> Nicotinate D-ribonucleotide + Diphosphate  (cytosol)
   Genes: SA_RS09925

Subsystem: NAD Biosynthesis